MNXR179875: R_R07981_c

Reaction: 2 1,3,7-Trimethyluric acid (MNXM1368926) + 3 O2 (MNXM735438) + 2 H2O (WATER) = 2 CO2 (MNXM13) + 2 S-(+)-3,6,8-trimethylallantoin (MNXM6778) + 2 H2O2 (MNXM732620)
Not balanced or not checked.

The same reaction in each source database:
- ModelSEED rxn31539 (R_R07981_c): 2 H2O + 3 O2 + 4 H+ + 2 1,3,7-Trimethyluric acid = 2 CO2 + 2 H2O2 + 2 3,6,8-Trimethylallantoin
